Organism: Homo sapiens
Source: DIANA-TarBase

Experimentally supported targets (43):
RFFL, PLAT, PURA, MICAL2, KIAA0232, SCPEP1, MTMR3, PTP4A1, SCD, PSMA7, MKNK2, SLC35F6, KCNH2, RELA, CREB3L1, TMUB2, BMP2K, TMEM184B, MARS1, EIF2S2, BIRC6, ZNF217, RXRA, RNF145, ZC3H7B,
NEDD4, ZNF638, PWP1, KDM4A, PRR12, HNRNPF, SMARCA4, SST, NUP153, SLC7A6, ANKRD46, U2AF2, KIDINS220, RBM12, SLAIN2, IDH2, MDGA2, AGBL5

microRNA: hsa-miR-106b-3p
